Verteporfin
Mus musculus, Comparative Toxicogenomics Database, MeSH D000077362

Verteporfin results in decreased expression of protein:
- Jak1, Jak2, Stat1, Stat3 (PMID 31812773)

Verteporfin results in increased expression of protein:
- Hmox1 (PMID 16462769)

Interactions in context:
- Verteporfin inhibits the reaction [calcipotriene promotes the reaction [Carbon Tetrachloride results in increased expression of ACTA2 mRNA]] (PMID 38992766)
- [calcipotriene co-treated with Verteporfin] promotes the reaction [Carbon Tetrachloride results in increased expression of ANKRD1 mRNA] (PMID 38992766)
- Verteporfin inhibits the reaction [1,4-bis(2-(3,5-dichloropyridyloxy))benzene results in increased expression of ANKRD1 mRNA] (PMID 29893953)
- Verteporfin promotes the reaction [Carbon Tetrachloride results in increased expression of ANKRD1 mRNA] (PMID 38992766)
- Verteporfin inhibits the reaction [1,4-bis(2-(3,5-dichloropyridyloxy))benzene results in increased expression of BIRC5 mRNA] (PMID 29893953)
- Verteporfin inhibits the reaction [lipopolysaccharide, Escherichia coli O111 B4 results in increased expression of CCL2 protein] (PMID 31812773)
- Verteporfin inhibits the reaction [lipopolysaccharide, Escherichia coli O111 B4 results in increased expression of CCL5 protein] (PMID 31812773)
- Verteporfin inhibits the reaction [1,4-bis(2-(3,5-dichloropyridyloxy))benzene results in increased expression of CCN1 mRNA] (PMID 29893953)
- [calcipotriene co-treated with Verteporfin] promotes the reaction [Carbon Tetrachloride results in increased expression of CCN2 mRNA] (PMID 38992766)
- Verteporfin inhibits the reaction [[XMU-MP-1 co-treated with Cadmium Chloride] results in increased expression of CCN2 mRNA] (PMID 35027733)
- Verteporfin promotes the reaction [Carbon Tetrachloride results in increased expression of CCN2 mRNA] (PMID 38992766)
- Verteporfin inhibits the reaction [1,4-bis(2-(3,5-dichloropyridyloxy))benzene results in increased expression of CCNA2 mRNA] (PMID 29893953)
- Verteporfin inhibits the reaction [1,4-bis(2-(3,5-dichloropyridyloxy))benzene results in increased expression of CCNB1 mRNA] (PMID 29893953)
- [Verteporfin co-treated with calcipotriene] inhibits the reaction [Carbon Tetrachloride results in increased expression of CDC20 mRNA] (PMID 38992766)
- Verteporfin inhibits the reaction [Carbon Tetrachloride results in increased expression of CDC20 mRNA] (PMID 38992766)
- Verteporfin inhibits the reaction [calcipotriene promotes the reaction [Carbon Tetrachloride results in increased expression of CDC6 mRNA]] (PMID 38992766)
- Verteporfin inhibits the reaction [Carbon Tetrachloride results in increased expression of CDC6 mRNA] (PMID 38992766)
- Verteporfin inhibits the reaction [lipopolysaccharide, Escherichia coli O111 B4 results in increased expression of CMA1 protein] (PMID 31812773)
- Verteporfin inhibits the reaction [calcipotriene promotes the reaction [Carbon Tetrachloride results in increased expression of CNN2 mRNA]] (PMID 38992766)
- Verteporfin inhibits the reaction [Carbon Tetrachloride results in increased expression of CNN2 mRNA] (PMID 38992766)
- [calcipotriene co-treated with Verteporfin] inhibits the reaction [Carbon Tetrachloride results in increased expression of COL1A1 mRNA] (PMID 38992766)
- Verteporfin inhibits the reaction [calcipotriene promotes the reaction [Carbon Tetrachloride results in increased expression of COL1A1 mRNA]] (PMID 38992766)
- Verteporfin inhibits the reaction [Carbon Tetrachloride results in increased expression of COL1A1 mRNA] (PMID 38992766)
- Verteporfin inhibits the reaction [lipopolysaccharide, Escherichia coli O111 B4 results in increased expression of CSF3 protein] (PMID 31812773)
- Verteporfin inhibits the reaction [1,4-bis(2-(3,5-dichloropyridyloxy))benzene results in increased expression of CYP2B10 mRNA] (PMID 29893953)
- Verteporfin inhibits the reaction [1,4-bis(2-(3,5-dichloropyridyloxy))benzene results in increased expression of CYP2C55 mRNA] (PMID 29893953)
- Verteporfin inhibits the reaction [calcipotriene promotes the reaction [Carbon Tetrachloride results in increased expression of GPT protein]] (PMID 38992766)
- Verteporfin inhibits the reaction [Carbon Tetrachloride results in increased expression of GPT protein] (PMID 38992766)
- Verteporfin inhibits the reaction [calcipotriene promotes the reaction [Carbon Tetrachloride results in increased expression of HMMR mRNA]] (PMID 38992766)
- Verteporfin inhibits the reaction [Carbon Tetrachloride results in increased expression of HMMR mRNA] (PMID 38992766)
- Verteporfin inhibits the reaction [Carbon Tetrachloride results in increased expression of IL11 mRNA] (PMID 38992766)
- Verteporfin promotes the reaction [calcipotriene inhibits the reaction [Carbon Tetrachloride results in increased expression of IL11 mRNA]] (PMID 38992766)
- Verteporfin inhibits the reaction [lipopolysaccharide, Escherichia coli O111 B4 results in increased expression of IL6 mRNA] (PMID 31812773)
- Verteporfin inhibits the reaction [lipopolysaccharide, Escherichia coli O111 B4 results in increased expression of IL6 protein] (PMID 31812773)
- [Verteporfin co-treated with calcipotriene] inhibits the reaction [Carbon Tetrachloride results in increased expression of IQGAP3 mRNA] (PMID 38992766)
- Verteporfin inhibits the reaction [Carbon Tetrachloride results in increased expression of IQGAP3 mRNA] (PMID 38992766)
- [Verteporfin co-treated with lipopolysaccharide, Escherichia coli O111 B4] results in decreased expression of JAK1 protein (PMID 31812773)
- [Verteporfin co-treated with lipopolysaccharide, Escherichia coli O111 B4] results in decreased expression of JAK2 protein (PMID 31812773)
- Verteporfin inhibits the reaction [1,4-bis(2-(3,5-dichloropyridyloxy))benzene results in increased expression of MCM2 mRNA] (PMID 29893953)
- Verteporfin inhibits the reaction [[calcipotriene co-treated with Carbon Tetrachloride] results in increased expression of MKI67 mRNA] (PMID 38992766)
- Verteporfin inhibits the reaction [Carbon Tetrachloride results in increased expression of MKI67 mRNA] (PMID 38992766)
- Verteporfin inhibits the reaction [perfluorooctanoic acid results in increased expression of MKI67 protein] (PMID 36152675)
- [Verteporfin co-treated with XMU-MP-1] promotes the reaction [Cadmium Chloride results in increased expression of MT1 mRNA] (PMID 35027733)
- [Verteporfin co-treated with XMU-MP-1] promotes the reaction [Cadmium Chloride results in increased expression of MT2 mRNA] (PMID 35027733)
- [Verteporfin co-treated with lipopolysaccharide, Escherichia coli O111 B4] results in decreased expression of RELA protein (PMID 31812773)
- Verteporfin inhibits the reaction [lipopolysaccharide, Escherichia coli O111 B4 affects the localization of and results in increased phosphorylation of RELA protein] (PMID 31812773)
- Verteporfin inhibits the reaction [lipopolysaccharide, Escherichia coli O111 B4 results in increased expression of and results in increased phosphorylation of STAT1 protein] (PMID 31812773)
- Verteporfin inhibits the reaction [lipopolysaccharide, Escherichia coli O111 B4 results in increased expression of and results in increased phosphorylation of STAT3 protein] (PMID 31812773)
- Verteporfin inhibits the reaction [YAP1 protein binds to TEAD1 protein] (PMID 29893953)
- [Verteporfin co-treated with Carbon Tetrachloride] results in increased expression of TIMP1 mRNA (PMID 38992766)
- Verteporfin inhibits the reaction [[calcipotriene co-treated with Carbon Tetrachloride] results in increased expression of TIMP1 mRNA] (PMID 38992766)
- Verteporfin inhibits the reaction [[calcipotriene co-treated with Carbon Tetrachloride] results in increased expression of TNF mRNA] (PMID 38992766)
- Verteporfin inhibits the reaction [Carbon Tetrachloride results in increased expression of TNF mRNA] (PMID 38992766)
- Verteporfin inhibits the reaction [lipopolysaccharide, Escherichia coli O111 B4 results in increased expression of TNF mRNA] (PMID 31812773)
- Verteporfin inhibits the reaction [lipopolysaccharide, Escherichia coli O111 B4 results in increased expression of TNF protein] (PMID 31812773)
- [Verteporfin co-treated with calcipotriene] inhibits the reaction [Carbon Tetrachloride results in increased expression of TOP2A mRNA] (PMID 38992766)
- Verteporfin inhibits the reaction [[calcipotriene co-treated with Carbon Tetrachloride] results in increased expression of TOP2A mRNA] (PMID 38992766)
- Verteporfin inhibits the reaction [Carbon Tetrachloride results in increased expression of TOP2A mRNA] (PMID 38992766)

Effects on cell and tissue processes:
- Verteporfin inhibits the reaction [calcipotriene promotes the reaction [Carbon Tetrachloride results in increased collagen fibril organization]], in Liver (PMID 38992766)
- Verteporfin inhibits the reaction [Carbon Tetrachloride results in increased collagen fibril organization], in Liver (PMID 38992766)
- Verteporfin inhibits the reaction [perfluorooctanoic acid affects ovarian follicle development], in Ovarian Follicle (PMID 36152675)
- Verteporfin inhibits the reaction [1,4-bis(2-(3,5-dichloropyridyloxy))benzene results in increased positive regulation of cell population proliferation], in Hepatocytes (PMID 29893953)
- Verteporfin inhibits the reaction [[lipopolysaccharide, Escherichia coli O111 B4 affects protein import into nucleus] which results in increased import of RELA protein], in RAW 264.7 Cells (PMID 31812773)
